Curated chemical-gene interactions, Comparative Toxicogenomics Database
Organism: organism not stated

Interactions in context:
- the compound binds to and results in decreased activity of FOLH1 protein (PMID 19895667)
- [the compound binds to and results in decreased activity of FOLH1 protein] which results in increased abundance of isospaglumic acid (PMID 19895667)

Compound: 2-(phosphonomethyl)pentanedioic acid (MeSH C402107)
